AEBP2
Organism: Homo sapiens
Identifier: Q6ZN18
Protein name: Zinc finger protein AEBP2

Regulation collected from pathway and interaction resources:
ATM (Serine-protein kinase ATM) acts on AEBP2 [SPIKE; PMID 17525332]
FOXP3 (Forkhead box protein P3) regulates transcription of AEBP2 [HTRIdb; PMID 20554955]
TP73 (Tumor protein p73) regulates transcription of AEBP2 [HTRIdb; PMID 21245298]
Binding partners, no direction known: EED [HINT, HPRD; PMID 15225548, 21078963, 29348366, 33479123, 33514705, 33961781, 37733873]; EZH2 [HINT, InnateDB; PMID 29348366, 33479123, 33961781, 34591612, 37733873, 24457600]; LDOC1 [HPRD, SPIKE; PMID 16189514]; RALYL [HPRD, SPIKE; PMID 16189514]; RBBP4 [HINT, HPRD; PMID 15225548, 29134516, 29348366, 29499137, 33479123, 33514705, 33961781, 37733873]; SUZ12 [HINT, HPRD; PMID 15225548, 20075857, 29348366, 29499137, 33479123, 33514705, 33961781, 35016035, 37733873]

Intercellular roles and location: intracellular